Causal activity model. Organism: Danio rerio.

1. activity of tmed10 [mutant phenotype: PMID 37597605]
   is causally upstream of or within exocrine pancreas development [mutant phenotype: PMID 37597605]

Gene products: tmed10

Model: exocrine pancreas development enabled by tmed10 Drer